# KRAM_NECTARY_ILN_UP

Organism: Arabidopsis thaliana
Source: PlantGSEA

Up -regulated genes displaying nectary-enriched expression profiles by ILN (Table S7 PubmedID:19604393)

Background Many flowering plants attract pollinators by offering a reward of floral nectar. Remarkably, the molecular events involved in the development of nectaries, the organs that produce nectar, as well as the synthesis and secretion of nectar itself, are poorly understood. Indeed, to Date, no genes have been shown to directly affect the de novo production or quality of floral nectar. To address this gap in knowledge, the atH1 Affymetrix? GeneChip array was used to systematically investigate the Arabidopsis nectary transcriptome to identify genes and pathways potentially involved in nectar production. Results In this study, we identified a large number of genes differentially expressed between secretory lateral nectaries and non-secretory median nectary tissues, as well as between mature lateral nectaries (post-anthesis) and immature lateral nectaries (pre-anthesis). Expression within nectaries was also compared to thirteen non-nectary reference tissues, from which 270 genes were identified as being significantly upregulated in nectaries. The expression patterns of 14 nectary-enriched genes were also confirmed via RT PCR. Upon looking into functional groups of upregulated genes, pathways involved in gene regulation, carbohydrate metabolism, and lipid metabolism were particularly enriched in nectaries versus reference tissues. Conclusion A large number of genes preferentially expressed in nectaries, as well as between nectary types and developmental stages, were identified. Several hypotheses relating to mechanisms of nectar production and regulation thereof are proposed, and provide a starting point for reverse genetics approaches to determine molecular mechanisms underlying nectar synthesis and secretion

Genes (257):
4CL8, ABCB21, ABCB7, ABCE1, ACX2, AGL44, ALDH2B4, ALDH2C4, AP2, ARF10, ARF17, ARP2, AT1G07050, AT1G11440, AT1G13940, AT1G15170, AT1G17490, AT1G17960, AT1G18720, AT1G21160, AT1G21770, AT1G21920, AT1G23200, AT1G23220, AT1G23300,
AT1G26620, AT1G27870, AT1G28410, AT1G29220, AT1G29500, AT1G31910, AT1G33270, AT1G48280, AT1G51340, AT1G53885, AT1G54200, AT1G55200, AT1G55830, AT1G56320, AT1G58050, AT1G58060, AT1G64405, AT1G64620, AT1G66110, AT1G68650, AT1G69360, AT1G70270, AT1G71710, AT1G74820, AT1G75170,
AT1G75370, AT1G75730, AT1G77660, AT2G07721, AT2G10560, AT2G18360, AT2G18780, AT2G19850, AT2G19930, AT2G25720, AT2G26750, AT2G30650, AT2G35820, AT2G35920, AT2G36090, AT2G36240, AT2G36290, AT2G39920, AT2G42660, AT2G43670, AT2G45120, AT2G45750, AT3G02280, AT3G03440, AT3G05570,
AT3G05640, AT3G06310, AT3G06330, AT3G06590, AT3G06600, AT3G13845, AT3G13910, AT3G15200, AT3G19000, AT3G25640, AT3G25805, AT3G25810, AT3G26380, AT3G27320, AT3G27340, AT3G28220, AT3G28530, AT3G45770, AT3G49810, AT3G49930, AT3G50550, AT3G51400, AT3G51940, AT3G54730, AT3G55890,
AT3G55910, AT3G60780, AT3G62790, AT4G00530, AT4G01897, AT4G03180, AT4G08360, AT4G09640, AT4G12530, AT4G13100, AT4G17670, AT4G24130, AT4G25300, AT4G25310, AT4G31570, AT4G35240, AT5G03130, AT5G03140, AT5G03180, AT5G04780, AT5G04860, AT5G14150, AT5G15320, AT5G17980, AT5G19730,
AT5G23380, AT5G23410, AT5G24580, AT5G26731, AT5G38130, AT5G44630, AT5G44730, AT5G46115, AT5G47060, AT5G47800, AT5G48640, AT5G50120, AT5G52330, AT5G53320, AT5G53800, AT5G53900, AT5G54200, AT5G54850, AT5G55010, AT5G58620, AT5G58660, AT5G60760, AT5G63905, ATL6, AtLEA4-1,
BBX18, BBX19, BGLU17, BRH1, BRL1, bZIP6, Cand8, CHX20, CID12, CLE12, CLE26, CNGC9, CRC, CRK1, cwINV4, CYP706A3, DAG2, DHNAT2, DOF2, EMB2799, ENP, ERO2, EXO70G2, EXO70H2, FAB1,
FAB1C, FAR1, FKF1, GATA10, GATA11, GATA3, GI, GONST1, GSL04, GSTT2, GSTT3, GTA2, HAT22, HAT9, HCS2, HVA22D, HXK2, IAA31, IBR10, IQD23, IQD3, JMT, KAT5, KNAT6, KT2,
LOL1, LPR1, MAKR5, MAPKKK6, MAPKKK7, MES11, MMZ2, MUB6, MYB4, MYB5, NADP-ME1, NF-YB5, NRT1:2, OTS2, OXS2, PA2, PD1, PHOT1, PIN6, PIP2;5, PIT1, PP2-A2, PSK3, PUB12, PUX3,
RHA3B, RING1B, RR12, RVE8, S1P, SARK, SEH, SHP2, SOS1, SOS3, SPS2F, SS2, STM, SUVH9, SWEET9, TBL39, TET16, THA1, TTR1, UBP7, UGE2, UGT72E3, UGT73B1, UPI, UPS2,
UVR8, WAVH1, WNK2, WRI4, WRKY27, YAB5, ZIP5

Authors: Liming Lai and Xijin Ge
Collection: Literature
